tris(2-butoxyethyl) phosphate
Oryzias latipes, Comparative Toxicogenomics Database, MeSH C013320

Tris(2-butoxyethyl) phosphate results in decreased expression of mRNA:
- ACHE, GAP43 (PMID 27146889)

Effects on cell and tissue processes:
- tris(2-butoxyethyl) phosphate affects embryo development, in Embryo, Nonmammalian (PMID 27146889)
- tris(2-butoxyethyl) phosphate results in decreased hatching, in Embryo, Nonmammalian, Ovum (PMID 27146889)
- tris(2-butoxyethyl) phosphate affects locomotion involved in locomotory behavior, in Embryo, Nonmammalian (PMID 27146889)
- tris(2-butoxyethyl) phosphate affects regulation of heart rate, in Embryo, Nonmammalian (PMID 27146889)
- tris(2-butoxyethyl) phosphate affects swimming, in Embryo, Nonmammalian (PMID 27146889)
